One lipid class (a kind of alpha-L-fucosyl-(1->2)-beta-D-galactosyl-(1->3)-N-acetyl-beta-D-galactosaminyl-(1->4)-[alpha-N-acetylneuraminosyl-(2->8)-alpha-N-acetylneuraminosyl-(2->3)]-beta-D-galactosyl-(1->4)-beta-D-glucosyl-(11')-ceramide), from SwissLipids.
SMILES: [C@@]1(O[C@]([C@@H]([C@H](C1)O)NC(C)=O)([C@@H]([C@@H](CO)O)O)[H])(C([O-])=O)O[C@@H]([C@H]([C@@]2(O[C@](C[C@H](O)[C@H]2NC(=O)C)(C([O-])=O)O[C@H]3[C@H]([C@H](O[C@H]([C@@H]3O)O[C@@H]4[C@H](O[C@H]([C@@H]([C@H]4O)O)OC[C@@H]([C@@H](CCCCCCCCCCCCCCC)O)NC(=O)*)CO)CO)O[C@H]5[C@@H]([C@H]([C@H]([C@H](O5)CO)O)O[C@@H]6O[C@@H]([C@@H]([C@@H]([C@H]6O[C@@H]7O[C@H]([C@H]([C@H]([C@@H]7O)O)O)C)O)O)CO)NC(C)=O)[H])O)CO

Name of this entry: Ganglioside Fuc-GD1b(d18:0).